Biosynthetic pathway for briarane production and estimated timepoints for the evolution of the briarane BGC
A widespread metabolic gene cluster family in metazoans. Natalie E. Grayson, et al. Nat Chem Biol. 2025 Oct;21(10). PMC12490828, F5

A: Clustered enzymes characterized in this work produce the lactone 15, a central intermediate in briarane biosynthesis by subsequent terpene cyclization, dual hydroxylation and two dehydrogenations. A missing central transformation is a 1,10-cyclization, the last fundamental step to obtain a compound containing the complete briarane scaffold (16). These steps must be conserved in all briarane producers (blue background). Other modifications of the briarane core are most likely introduced later and are lineage and species specific (purple background). These biosynthetic steps are evolutionarily younger and might not be present in gene clusters. B: A putative cytochrome P450 mediated 1,10-ring closing reaction, initiated by epoxidation of 15 to 19, which could be opened to produce alcohol 20 bearing the briarane scaffold. The resulting oxidized 14 position occurs as either oxygenated or olefinic position in most briaranes. C: Simplified octocoral phylogeny, rooted at Scleralcyonacea. Estimated timescale of BGC evolution. The circular mark in purple denotes the latest acquisition time of the briarane BGC, given that Ellisellidae, Pennatuloidea, as well as Briareidae, and Erythropodiidae (members of the top 9 families) are shown to contain the briarane BGC and are known briarane producers. The purple-colored X-mark denotes a likely BGC deletion event, in which the whole gene cluster or parts of it were lost. None of the 8 families in this clade are reported to produce briaranes and the only genome-sequenced species, H. coerulea, does not harbor a cembrene B synthase
